SBML model, repository LindaKhodja/H5N1_MetabolicAnalysis: Influenza Infection (part 2 of 4)

Organism: Homo sapiens
Publication: PMID 0
Annotated as: Reactome R-HSA-168255, GO:0019058

For centuries influenza epidemics have plagued man; with influenza probably being the disease described by Hippocrates in 412 BC. Today it remains a major cause of morbidity and mortality worldwide with large segments of the human population affected every year. Many animal species can be infected by influenza viruses, often with catastrophic consequences. An influenza pandemic is a continuing global level threat. The 1918 influenza pandemic is a modern example of how devastating such an event could be with an estimated 50 million deaths worldwide. Influenza viruses belong to the family of Orthomyxoviridae; viruses with segmented RNA genomes that are negative sense and single-stranded (Baltimore 1971). Influenza virus strains are named according to their type (A, B, or C), the species from which the virus was isolated (omitted if human), location of isolate, the number of the isolate, the year of isolation, and in the case of influenza A viruses, the hemagglutinin (H) and neuraminidase (N) subtype. For example, the virus of H5N1 subtype isolated from chickens in Hong Kong in 1997 is: influenza A/chicken/Hong Kong/220/97(H5N1) virus. Currently 16 different hemagglutinin (H1 to H16) subtypes and 9 different neuraminidase (N1 to N9) subtypes are known for influenza A viruses. Most human disease is due to influenza viruses of the A type. The events of influenza infection have been annotated in Reactome primarily use protein and genome references to the Influenza A virus A/Puerto Rico/8/1934 H1N1 strain. The influenza virus particle initially associates with a human host cell by binding to sialic acid receptors on the host cell surface. Sialic acids are found on many vertebrate cells and numerous viruses make use of this ubiquitous receptor. The bound virus is endocytosed by one of four distinct mechanisms. Once endocytosed the low endosomal pH sets in motion a number of steps that lead to viral membrane fusion mediated by the viral hemagglutinin (HA) protein, and the eventual release of the uncoated viral ribonucleoprotein complex into the cytosol of the host cell. The ribonucleoprotein complex is transported through the nuclear pore into the nucleus. Once in the nucleus, the incoming negative-sense viral RNA (vRNA) is transcribed into messenger RNA (mRNA) by a primer-dependent mechanism. Replication occurs via a two step process. A full-length complementary RNA (cRNA), a positive-sense copy of the vRNA, is first made and this in turn is used as a template to produce more vRNA. The viral proteins are expressed and processed and eventually assemble with vRNAs at what will become the budding sites on the host cell membrane. The viral protein and ribonucleoprotein complexes are assembled into complete viral particles and bud from the host cell, enveloped in the host cell's membrane. Infection of a human host cell with influenza virus triggers an array of defensive host processes. This coevolution has driven the development of host processes that interfere with viral replication, notably the production of type I interferon. At the some time the virus counters these responses with the viral NS1 protein playing a central role in the viral response to the host cells defense.

- RNP:Karyopherin alpha:Karyopherin beta complex [nucleoplasm]: symbol species_188844; Reactome R-HSA-188844; UniProt P03433 PA; UniProt P03466 NP; UniProt P03431 PB1; UniProt P52294 KPNA1; UniProt Q14974 KPNB1; UniProt P03428 PB2. Derived from a Reactome Complex. Here is Reactomes nested structure for this complex: (AF389116, AF389115, AF389122, AF389121, AF389120, AF389118, 45xP03433, 1000xP03466, AF389117, AF389119, 45xP03431, P52294, Q14974, 45xP03428). Reactome uses a nested structure for complexes, which cannot be fully represented in SBML Level 3 Version 1 core
- Intracellular assembly complex [plasma membrane]: symbol species_195925; Reactome R-FLU-195925; UniProt P06821 M; UniProt P03468 NA; UniProt P03466 NP; UniProt P03433 PA; UniProt P03452 HA; UniProt P03508 NS; UniProt P03431 PB1. Derived from a Reactome Complex. Here is Reactomes nested structure for this complex: (240xP06821, AF389116, AF389115, 400xP03468, AF389122, AF389121, AF389120, AF389118, 1000xP03466, 45xP03433, 1500xP03452, 165xP03508, AF389117, AF389119, 45xP03431, 3000xP03485, 45xP03428). Reactome uses a nested structure for complexes, which cannot be fully represented in SBML Level 3 Version 1 core
- NP:Lipid Raft [plasma membrane]: symbol species_195766; Reactome R-FLU-195766; UniProt P03466 NP. Derived from a Reactome Complex. Here is Reactomes nested structure for this complex: (P03466). Reactome uses a nested structure for complexes, which cannot be fully represented in SBML Level 3 Version 1 core
- NS1:PAB II Complex [nucleoplasm]: symbol species_169102; Reactome R-HSA-169102; UniProt P03496 NS; UniProt Q86U42 PABPN1. Derived from a Reactome Complex. Here is Reactomes nested structure for this complex: (2xP03496, Q86U42). Reactome uses a nested structure for complexes, which cannot be fully represented in SBML Level 3 Version 1 core
- vRNP:M1:NEP [nucleoplasm]: symbol species_192767; Reactome R-FLU-192767; UniProt P03433 PA; UniProt P03466 NP; UniProt P03508 NS; UniProt P03431 PB1; UniProt P03485 M; UniProt P03428 PB2. Derived from a Reactome Complex. Here is Reactomes nested structure for this complex: (AF389116, AF389115, AF389122, AF389121, AF389120, AF389118, 8xP03433, 24xP03466, 8xP03508, AF389117, AF389119, 8xP03431, 8xP03485, 8xP03428). Reactome uses a nested structure for complexes, which cannot be fully represented in SBML Level 3 Version 1 core
- Glycosylated and folded HA trimer [endoplasmic reticulum membrane]: symbol species_195787; Reactome R-FLU-195787; UniProt P03452 HA. Derived from a Reactome Complex. Here is Reactomes nested structure for this complex: (3xP03452). Reactome uses a nested structure for complexes, which cannot be fully represented in SBML Level 3 Version 1 core
- PA [cytosol]: symbol species_195948; UniProt P03433 PA; Reactome R-FLU-195948. Derived from a Reactome EntityWithAccessionedSequence. This is a protein
- NEP/NS2 [cytosol]: symbol species_192845; UniProt P03508 NS; Reactome R-FLU-192845. Derived from a Reactome EntityWithAccessionedSequence. This is a protein
- NEP/NS2 [endocytic vesicle membrane]: symbol species_189148; UniProt P03508 NS; Reactome R-FLU-189148. Derived from a Reactome EntityWithAccessionedSequence. This is a protein
- Pi [cytosol]: symbol species_29372; CHEBI:43474; Reactome R-ALL-29372. Derived from a Reactome SimpleEntity. This is a small compound
- M1 [nucleoplasm]: symbol species_186959; UniProt P03485 M; Reactome R-FLU-186959. Derived from a Reactome EntityWithAccessionedSequence. This is a protein
- PB1-F2 [cytosol]: symbol species_169216; UniProt P0C0U1 PB1; Reactome R-FLU-169216. Derived from a Reactome EntityWithAccessionedSequence. This is a protein
- Influenza A Viral Particle [endosome lumen]: symbol species_189171; Reactome R-FLU-189171; UniProt P06821 M; UniProt P03468 NA; UniProt P03433 PA; UniProt P03466 NP; UniProt P03452 HA; UniProt P03508 NS; UniProt P03431 PB1. Derived from a Reactome Complex. Here is Reactomes nested structure for this complex: (AF389116, 240xP06821, AF389115, AF389122, 400xP03468, AF389121, AF389120, AF389118, 45xP03433, 1000xP03466, 3000xP03452, 165xP03508, AF389117, AF389119, 45xP03431, 3000xP03485, 45xP03428). Reactome uses a nested structure for complexes, which cannot be fully represented in SBML Level 3 Version 1 core
- NS1 [cytosol]: symbol species_169118; UniProt P03496 NS; Reactome R-FLU-169118. Derived from a Reactome EntityWithAccessionedSequence. This is a protein
- RNA Polymerase II (phosphorylated):TFIIF:capped pre-mRNA [nucleoplasm]: symbol species_113405; Reactome R-HSA-113405; UniProt P52435 POLR2J; UniProt P62487 POLR2G; UniProt P53803 POLR2K; UniProt P24928 POLR2A; UniProt P19387 POLR2C; UniProt P61218 POLR2F; UniProt P19388 POLR2E. Derived from a Reactome Complex. Here is Reactomes nested structure for this complex: (P52435, P62487, P53803, P24928, P19387, P61218, P19388, P13984, P62875, P52434, P30876, P35269, P36954, O15514). Reactome uses a nested structure for complexes, which cannot be fully represented in SBML Level 3 Version 1 core
- Viral Polymerase [nucleoplasm]: symbol species_192720; Reactome R-FLU-192720; UniProt P03431 PB1; UniProt P03433 PA; UniProt P03428 PB2. Derived from a Reactome Complex. Here is Reactomes nested structure for this complex: (P03431, P03433, P03428). Reactome uses a nested structure for complexes, which cannot be fully represented in SBML Level 3 Version 1 core Heterotrimeric influenza viral polymerase complex consisting of PB1, PB2, and PA; although capable of being imported into the nucleus independently, the three subunits of the influenza polymerase assemble in the nucleus to form a mature ternary polymerase complex that binds viral vRNA or cRNA (reviewed in Buolo et al., 2006).
- Segment 3 RNP [cytosol]: symbol species_195952; Reactome R-FLU-195952; UniProt P03508 NS; UniProt P03431 PB1; UniProt P03433 PA; UniProt P03485 M; UniProt P03466 NP; UniProt P03428 PB2. Derived from a Reactome Complex. Here is Reactomes nested structure for this complex: (P03508, AF389117, P03431, P03433, P03485, 3xP03466, P03428). Reactome uses a nested structure for complexes, which cannot be fully represented in SBML Level 3 Version 1 core
- Glycosylated, palmitylated and folded HA trimer [plasma membrane]: symbol species_195738; Reactome R-FLU-195738; UniProt P03452 HA. Derived from a Reactome Complex. Here is Reactomes nested structure for this complex: (3xP03452). Reactome uses a nested structure for complexes, which cannot be fully represented in SBML Level 3 Version 1 core
- IPO5 [nucleoplasm]: symbol species_192675; UniProt O00410 IPO5; Reactome R-HSA-192675. Derived from a Reactome EntityWithAccessionedSequence. This is a protein
- vRNP destined for Export [nucleoplasm]: symbol species_192922; Reactome R-FLU-192922; UniProt P03431 PB1; UniProt P03433 PA; UniProt P03466 NP; UniProt P03428 PB2. Derived from a Reactome Complex. Here is Reactomes nested structure for this complex: (AF389116, AF389115, AF389122, AF389117, AF389119, 8xP03431, AF389121, AF389120, AF389118, 8xP03433, 24xP03466, 8xP03428). Reactome uses a nested structure for complexes, which cannot be fully represented in SBML Level 3 Version 1 core
- NA [extracellular region]: symbol species_195915; UniProt P03468 NA; Reactome R-FLU-195915. Derived from a Reactome EntityWithAccessionedSequence. This is a protein
- Influenza A Viral Particle Docked At The Endocytic Vesicle Membrane [endocytic vesicle membrane]: symbol species_189138; Reactome R-FLU-189138; UniProt P06821 M; UniProt P03468 NA; UniProt P03433 PA; UniProt P03466 NP; UniProt P03452 HA; UniProt P03508 NS; UniProt P03431 PB1. Derived from a Reactome Complex. Here is Reactomes nested structure for this complex: (240xP06821, AF389116, AF389115, 400xP03468, AF389122, AF389121, AF389120, AF389118, 45xP03433, 1000xP03466, 3000xP03452, 165xP03508, AF389117, AF389119, 45xP03431, 3000xP03485, 45xP03428). Reactome uses a nested structure for complexes, which cannot be fully represented in SBML Level 3 Version 1 core
- Glycosylated, palmitylated and folded HA trimer:Lipid Raft Complex [Golgi membrane]: symbol species_195723; Reactome R-FLU-195723; UniProt P03452 HA. Derived from a Reactome Complex. Here is Reactomes nested structure for this complex: (3xP03452). Reactome uses a nested structure for complexes, which cannot be fully represented in SBML Level 3 Version 1 core
- NTP [nucleoplasm]: symbol species_9757634; CHEBI:61557; Reactome R-ALL-9757634. Derived from a Reactome SimpleEntity. This is a small compound
- PB1 mRNA [cytosol]: symbol species_192983; Reactome R-FLU-192983. Derived from a Reactome EntityWithAccessionedSequence. This is a protein
- M1 [endocytic vesicle membrane]: symbol species_189168; UniProt P03485 M; Reactome R-FLU-189168. Derived from a Reactome EntityWithAccessionedSequence. This is a protein
- Dimeric TGFB1 [extracellular region]: symbol species_170852; Reactome R-HSA-170852; UniProt P01137 TGFB1; Reactome R-MMU-170852; Reactome R-RNO-170852; Reactome R-CFA-170852; Reactome R-BTA-170852; Reactome R-SSC-170852; Reactome R-DRE-170852. Derived from a Reactome Complex. Here is Reactomes nested structure for this complex: (2xP01137). Reactome uses a nested structure for complexes, which cannot be fully represented in SBML Level 3 Version 1 core
- NP:Lipid Raft [Golgi membrane]: symbol species_195737; Reactome R-FLU-195737; UniProt P03466 NP. Derived from a Reactome Complex. Here is Reactomes nested structure for this complex: (P03466). Reactome uses a nested structure for complexes, which cannot be fully represented in SBML Level 3 Version 1 core
- vRNA Transcription Complex [nucleoplasm]: symbol species_192703; Reactome R-FLU-192703; UniProt P03431 PB1; UniProt P03466 NP; UniProt P03433 PA; UniProt P03428 PB2. Derived from a Reactome Complex. Here is Reactomes nested structure for this complex: (AF389116, AF389115, AF389122, AF389117, AF389119, AF389121, P03431, AF389120, AF389118, 24xP03466, P03433, P03428). Reactome uses a nested structure for complexes, which cannot be fully represented in SBML Level 3 Version 1 core The 5' and 3' ends of the vRNA bound to the PB1 subunit of the viral RNA polymerase; PB2 bound to the methylated cap on a host pre-mRNA amino acids (Cianci, 1995; Brownlee, 2002; Honda, 1999).
- Glycosylated NA Tetramer [endocytic vesicle membrane]: symbol species_195796; Reactome R-FLU-195796; UniProt P03468 NA. Derived from a Reactome Complex. Here is Reactomes nested structure for this complex: (4xP03468). Reactome uses a nested structure for complexes, which cannot be fully represented in SBML Level 3 Version 1 core
- Influenza A Viral Envelope Inserted Into The Endocytic Vesicle Membrane [endocytic vesicle membrane]: symbol species_189157; Reactome R-FLU-189157; UniProt P06821 M; UniProt P03468 NA; UniProt P03452 HA. Derived from a Reactome Complex. Here is Reactomes nested structure for this complex: (240xP06821, 400xP03468, 3000xP03452). Reactome uses a nested structure for complexes, which cannot be fully represented in SBML Level 3 Version 1 core
- RNP Complex:Karyopherin alpha [cytosol]: symbol species_188871; Reactome R-HSA-188871; UniProt P03431 PB1; UniProt P52294 KPNA1; UniProt P03433 PA; UniProt P03466 NP; UniProt P03428 PB2. Derived from a Reactome Complex. Here is Reactomes nested structure for this complex: (AF389116, AF389115, AF389122, AF389117, AF389119, AF389121, 45xP03431, P52294, AF389120, AF389118, 45xP03433, 1000xP03466, 45xP03428). Reactome uses a nested structure for complexes, which cannot be fully represented in SBML Level 3 Version 1 core
- NP [Golgi membrane]: symbol species_195740; UniProt P03466 NP; Reactome R-FLU-195740. Derived from a Reactome EntityWithAccessionedSequence. This is a protein
- NP:PARP1 [nucleoplasm]: symbol species_9677228; Reactome R-HSA-9677228; UniProt P09874 PARP1; UniProt P03466 NP. Derived from a Reactome Complex. Here is Reactomes nested structure for this complex: (P09874, P03466). Reactome uses a nested structure for complexes, which cannot be fully represented in SBML Level 3 Version 1 core
- Segment 5 RNP [cytosol]: symbol species_195951; Reactome R-FLU-195951; UniProt P03508 NS; UniProt P03431 PB1; UniProt P03433 PA; UniProt P03485 M; UniProt P03466 NP; UniProt P03428 PB2. Derived from a Reactome Complex. Here is Reactomes nested structure for this complex: (P03508, AF389119, P03431, P03433, P03485, 3xP03466, P03428). Reactome uses a nested structure for complexes, which cannot be fully represented in SBML Level 3 Version 1 core
- Gycosylated NA Tetramer:Lipid Raft [plasma membrane]: symbol species_195735; Reactome R-FLU-195735; UniProt P03468 NA. Derived from a Reactome Complex. Here is Reactomes nested structure for this complex: (4xP03468). Reactome uses a nested structure for complexes, which cannot be fully represented in SBML Level 3 Version 1 core
- Importin [nucleoplasm]: symbol species_1176073; Reactome R-HSA-1176073; UniProt O15131 KPNA5; UniProt P52294 KPNA1; UniProt O00629 KPNA4; UniProt P52292 KPNA2; UniProt A9QM74 KPNA7; UniProt O00505 KPNA3; UniProt Q14974 KPNB1. Derived from a Reactome DefinedSet. This is a list of alternative entities, any of which can perform the given function
- Influenza A Viral Particle With A Fusion Competent HA2 [endosome lumen]: symbol species_189182; Reactome R-FLU-189182; UniProt P06821 M; UniProt P03468 NA; UniProt P03433 PA; UniProt P03466 NP; UniProt P03452 HA; UniProt P03508 NS; UniProt P03431 PB1. Derived from a Reactome Complex. Here is Reactomes nested structure for this complex: (240xP06821, AF389116, AF389115, 400xP03468, AF389122, AF389121, AF389120, AF389118, 45xP03433, 1000xP03466, 3000xP03452, 165xP03508, AF389117, AF389119, 45xP03431, 3000xP03485, 45xP03428). Reactome uses a nested structure for complexes, which cannot be fully represented in SBML Level 3 Version 1 core
- M1 mRNA [nucleoplasm]: symbol species_192990; Reactome R-FLU-192990. Derived from a Reactome EntityWithAccessionedSequence. This is a protein
- NEP/NS2 [nucleoplasm]: symbol species_169474; UniProt P03508 NS; Reactome R-FLU-169474. Derived from a Reactome EntityWithAccessionedSequence. This is a protein
- RAN:GTP [nucleoplasm]: symbol species_180738; Reactome R-HSA-180738; CHEBI:37565; UniProt P62826 RAN; Reactome R-MMU-180738; Reactome R-RNO-180738; Reactome R-CFA-180738; Reactome R-BTA-180738; Reactome R-SSC-180738. Derived from a Reactome Complex. Here is Reactomes nested structure for this complex: (37565, P62826). Reactome uses a nested structure for complexes, which cannot be fully represented in SBML Level 3 Version 1 core
- NA [endoplasmic reticulum membrane]: symbol species_203497; UniProt P03468 NA; Reactome R-FLU-203497. Derived from a Reactome EntityWithAccessionedSequence. This is a protein
- PB2 [cytosol]: symbol species_195946; UniProt P03428 PB2; Reactome R-FLU-195946. Derived from a Reactome EntityWithAccessionedSequence. This is a protein
- RNP pre-assembly complex [cytosol]: symbol species_196496; Reactome R-FLU-196496; UniProt P03508 NS; UniProt P03431 PB1; UniProt P03433 PA; UniProt P03485 M; UniProt P03466 NP; UniProt P03428 PB2. Derived from a Reactome Complex. Here is Reactomes nested structure for this complex: (8xP03508, AF389122, 8xP03431, AF389118, 8xP03433, 8xP03485, 24xP03466, 8xP03428). Reactome uses a nested structure for complexes, which cannot be fully represented in SBML Level 3 Version 1 core
- GRSF1 [cytosol]: symbol species_192689; UniProt Q12849 GRSF1; Reactome R-HSA-192689. Derived from a Reactome EntityWithAccessionedSequence. This is a protein
- KPNB1 [cytosol]: symbol species_180733; UniProt Q14974 KPNB1; Reactome R-HSA-180733; Reactome R-MMU-2065541; Reactome R-RNO-180733; Reactome R-CFA-180733; Reactome R-BTA-180733; Reactome R-SSC-180733; Reactome R-XTR-180733. Derived from a Reactome EntityWithAccessionedSequence. This is a protein
- Segment 8 RNP [cytosol]: symbol species_195949; Reactome R-FLU-195949; UniProt P03508 NS; UniProt P03431 PB1; UniProt P03433 PA; UniProt P03485 M; UniProt P03466 NP; UniProt P03428 PB2. Derived from a Reactome Complex. Here is Reactomes nested structure for this complex: (P03508, AF389122, P03431, P03433, P03485, 3xP03466, P03428). Reactome uses a nested structure for complexes, which cannot be fully represented in SBML Level 3 Version 1 core
- M2 mRNA [nucleoplasm]: symbol species_192994; Reactome R-FLU-192994. Derived from a Reactome EntityWithAccessionedSequence. This is a protein
- vRNA (genomic) [nucleoplasm]: symbol species_192849; Reactome R-FLU-192849. Derived from a Reactome DefinedSet. This is a list of alternative entities, any of which can perform the given function
- M2 Tetramer [endoplasmic reticulum membrane]: symbol species_195797; Reactome R-FLU-195797; UniProt P06821 M. Derived from a Reactome Complex. Here is Reactomes nested structure for this complex: (4xP06821). Reactome uses a nested structure for complexes, which cannot be fully represented in SBML Level 3 Version 1 core
- KPNA1 [nucleoplasm]: symbol species_188865; UniProt P52294 KPNA1; Reactome R-HSA-188865; Reactome R-MMU-188865; Reactome R-RNO-188865; Reactome R-CFA-188865; Reactome R-BTA-188865; Reactome R-SSC-188865; Reactome R-XTR-188865. Derived from a Reactome EntityWithAccessionedSequence. This is a protein
- NP [nucleoplasm]: symbol species_188832; UniProt P03466 NP; Reactome R-FLU-188832. Derived from a Reactome EntityWithAccessionedSequence. This is a protein
- NS2 mRNA [cytosol]: symbol species_192996; Reactome R-FLU-192996. Derived from a Reactome EntityWithAccessionedSequence. This is a protein
- Initiated vRNA-cRNA Complex [nucleoplasm]: symbol species_192901; Reactome R-FLU-192901; UniProt P03431 PB1; UniProt P03433 PA; UniProt P03466 NP; UniProt P03428 PB2. Derived from a Reactome Complex. Here is Reactomes nested structure for this complex: (AF389116, AF389115, AF389122, AF389117, AF389119, P03431, AF389121, AF389120, AF389118, P03433, 24xP03466, P03428). Reactome uses a nested structure for complexes, which cannot be fully represented in SBML Level 3 Version 1 core vRNA bound by NP and trimeric polymerase, capable of complementary RNA synthesis.
- Influenza A Viral Particle Docked At The Endocytic Vesicle Membrane With An Open Pore [endocytic vesicle membrane]: symbol species_189181; Reactome R-FLU-189181; UniProt P06821 M; UniProt P03468 NA; UniProt P03433 PA; UniProt P03466 NP; UniProt P03452 HA; UniProt P03508 NS; UniProt P03431 PB1. Derived from a Reactome Complex. Here is Reactomes nested structure for this complex: (240xP06821, AF389116, AF389115, 400xP03468, AF389122, AF389121, AF389120, AF389118, 45xP03433, 1000xP03466, 3000xP03452, 165xP03508, AF389117, AF389119, 45xP03431, 3000xP03485, 45xP03428). Reactome uses a nested structure for complexes, which cannot be fully represented in SBML Level 3 Version 1 core
- ISGylated NS1 [cytosol]: symbol species_1169392; Reactome R-HSA-1169392; UniProt P03496 NS; UniProt P05161 ISG15. Derived from a Reactome Complex. Here is Reactomes nested structure for this complex: (2xP03496, P05161). Reactome uses a nested structure for complexes, which cannot be fully represented in SBML Level 3 Version 1 core
- Aminoacyl-tRNA [cytosol]: symbol species_37001; Reactome R-HSA-37001. Derived from a Reactome DefinedSet. This is a list of alternative entities, any of which can perform the given function
- Lipid Raft [Golgi membrane]: symbol species_195764; Reactome R-ALL-195764. Derived from a Reactome OtherEntity. Entities that we are unable or unwilling to describe in chemical detail and cannot be put in any other class. Can be used to represent complex structures in the cell that take part in a reaction but which we cannot or do not want to define molecularly, e.g. cell membrane, Holliday structure
- Initiated cRNA-vRNA Complex [nucleoplasm]: symbol species_192650; Reactome R-FLU-192650; UniProt P03431 PB1; UniProt P03466 NP; UniProt P03433 PA; UniProt P03428 PB2. Derived from a Reactome Complex. Here is Reactomes nested structure for this complex: (P03431, 24xP03466, P03433, P03428). Reactome uses a nested structure for complexes, which cannot be fully represented in SBML Level 3 Version 1 core cRNA bound by NP and trimeric polymerase, capable of vRNA synthesis from the cRNA template.
- CPSF:NS1 Complex [nucleoplasm]: symbol species_169074; Reactome R-HSA-169074; UniProt O95639 CPSF4; UniProt P03496 NS. Derived from a Reactome Complex. Here is Reactomes nested structure for this complex: (O95639, 2xP03496). Reactome uses a nested structure for complexes, which cannot be fully represented in SBML Level 3 Version 1 core
- Glycosylated and folded HA trimer [Golgi membrane]: symbol species_195819; Reactome R-FLU-195819; UniProt P03452 HA. Derived from a Reactome Complex. Here is Reactomes nested structure for this complex: (3xP03452). Reactome uses a nested structure for complexes, which cannot be fully represented in SBML Level 3 Version 1 core
- PA [nucleoplasm]: symbol species_188877; UniProt P03433 PA; Reactome R-FLU-188877. Derived from a Reactome EntityWithAccessionedSequence. This is a protein
- HSPA1A [nucleoplasm]: symbol species_6792605; UniProt P0DMV8 HSPA1A; Reactome R-HSA-6792605; Reactome R-MMU-6792605; Reactome R-MMU-6792605-2; Reactome R-MMU-6792605-3; Reactome R-RNO-6792605; Reactome R-RNO-6792605-2; Reactome R-RNO-6792605-3. Derived from a Reactome EntityWithAccessionedSequence. This is a protein
- palmitylated M2 Tetramer [Golgi membrane]: symbol species_195761; Reactome R-FLU-195761; UniProt P06821 M. Derived from a Reactome Complex. Here is Reactomes nested structure for this complex: (4xP06821). Reactome uses a nested structure for complexes, which cannot be fully represented in SBML Level 3 Version 1 core
- EIF2AK2 [cytosol]: symbol species_168699; UniProt P19525 EIF2AK2; Reactome R-HSA-168699; Reactome R-MMU-168699; Reactome R-RNO-168699; Reactome R-CFA-168699; Reactome R-BTA-168699; Reactome R-SSC-168699; Reactome R-DRE-168699. Derived from a Reactome EntityWithAccessionedSequence. This is a protein
- CANX [endoplasmic reticulum lumen]: symbol species_195906; UniProt P27824 CANX; Reactome R-HSA-195906; Reactome R-MMU-195906; Reactome R-RNO-195906; Reactome R-CFA-195906; Reactome R-BTA-195906; Reactome R-SSC-195906; Reactome R-DRE-195906. Derived from a Reactome EntityWithAccessionedSequence. This is a protein
- NS1 Homodimer [nucleoplasm]: symbol species_169145; Reactome R-FLU-169145; UniProt P03496 NS. Derived from a Reactome Complex. Here is Reactomes nested structure for this complex: (2xP03496). Reactome uses a nested structure for complexes, which cannot be fully represented in SBML Level 3 Version 1 core
- NP [plasma membrane]: symbol species_195752; UniProt P03466 NP; Reactome R-FLU-195752. Derived from a Reactome EntityWithAccessionedSequence. This is a protein
- PB1-F2 [mitochondrial intermembrane space]: symbol species_5146789; UniProt P0C0U1 PB1; Reactome R-FLU-5146789. Derived from a Reactome EntityWithAccessionedSequence. This is a protein
- SA [plasma membrane]: symbol species_188957; CHEBI:26667; Reactome R-ALL-188957. Derived from a Reactome SimpleEntity. This is a small compound
- viral mRNA [cytosol]: symbol species_192803; Reactome R-FLU-192803. Derived from a Reactome DefinedSet. This is a list of alternative entities, any of which can perform the given function
- HA [endoplasmic reticulum membrane]: symbol species_195790; UniProt P03452 HA; Reactome R-FLU-195790. Derived from a Reactome EntityWithAccessionedSequence. This is a protein
- Mature intronless transcript derived mRNA [nucleoplasm]: symbol species_158444; Reactome R-ALL-158444. Derived from a Reactome OtherEntity. Entities that we are unable or unwilling to describe in chemical detail and cannot be put in any other class. Can be used to represent complex structures in the cell that take part in a reaction but which we cannot or do not want to define molecularly, e.g. cell membrane, Holliday structure A mature mRNA that has been 3' cleaved, subsequently polyadenylated, and a m7G 5' cap. This product was derived from an intronless transcript.